Organism: Ehrlichia canis (strain Jake)

Sub-pathway: glycine from L-serine
Step 1 of 1: Serine hydroxymethyltransferase, gene glyA (Ecaj_0692), UniProt Q3YRD1, EC 2.1.2.1
  (6R)-5,10-methylene-5,6,7,8-tetrahydrofolate + glycine + H2O = (6S)-5,6,7,8-tetrahydrofolate + L-serine [RHEA:15481]
  Cofactors: pyridoxal 5'-phosphate
  Location: Cytoplasm
  Function: Catalyzes the reversible interconversion of serine and glycine with tetrahydrofolate (THF) serving as the one-carbon carrier. This reaction serves as the major source of one-carbon groups required for the biosynthesis of purines, thymidylate, methionine, and other important biomolecules. Also exhibits THF-independent aldolase activity toward beta-hydroxyamino acids, producing glycine and aldehydes, via a retro-aldol mechanism.
  Evidence for the pathway: by sequence model

Pathway: glycine biosynthesis (amino-acid biosynthesis) in Ehrlichia canis (strain Jake).
